MNXR205881: reaction in the MetaNetX namespace

Reaction: keratan sulfate II (core 4-linked) (MNXM1560647) [side 1] = keratan sulfate II (core 4-linked) (MNXM1560647) [side 2]
Mass and charge balanced. Transport between compartments.
Compounds:
- keratan sulfate II (core 4-linked) (MNXM1560647; vmhM:ksii_core4), C86H132N8O70S3, charge -10, SMILES CC([O-])=NC1C(O)C[C@@](O[C@@H]2[C@H](O)[C@@H](O)[C@@H](O[C@@H]3[C@@H](O)[C@H](N=C(C)[O-])[C@H](O[C@@H]4[C@@H](O)[C@H](N=C(C)[O-])[C@H](O[C@@H]5[C@H](O)[C@@H](N=C(C)[O-])C(OC[C@H](N)C(=O)[O-])O[C@@H]5CO)O[C@H]4CO)O[C@H]3CO)O[C@@H]2CO)(C(=O)[O-])OC1C(O[C@@H]1O[C@@H](CO)[C@H](O[C@H]2O[C@H](CO)[C@H](O[C@@H]3O[C@@H](CO)[C@H](OS(=O)(=O)O[C@H]4O[C@H](CO)[C@H](O[C@@H]5O[C@@H](CO)[C@H](OS(=O)(=O)O[C@H]6O[C@H](CO)[C@H](OS(=O)(=O)[O-])[C@H](O)[C@H]6O)[C@@H](O)[C@@H]5N=C(C)[O-])[C@H](O)[C@H]4O)[C@@H](O)[C@@H]3N=C(C)[O-])[C@H](O)[C@H]2O)[C@@H](O)[C@@H]1N=C(C)[O-])C(O)CO

The same reaction in each source database:
- VMH KSII_CORE4t: keratan sulfate II (core 4-linked) [Golgi] => keratan sulfate II (core 4-linked) [extracellular]
- VMH KSII_CORE4tly: keratan sulfate II (core 4-linked) [extracellular] => keratan sulfate II (core 4-linked) [lysosome]
